Organism: Mus musculus

Ligands in cell-cell communication lists:
13-cis-Retinoic acid: listed by MEBOCOST; metabolite nuclear receptor
9-cis-Retinoic acid: listed by MEBOCOST; metabolite nuclear receptor
Chgb (Secretogranin-1): listed by Yuzwa 2016
Lrsam1 (E3 ubiquitin-protein ligase LRSAM1): listed by Yuzwa 2016
Retinal: listed by MEBOCOST; metabolite nuclear receptor
all-trans-Retinoic acid: listed by MEBOCOST; metabolite nuclear receptor

Receptor: Rxrg
Protein name: Retinoic acid receptor RXR-gamma